Turning the Knobs: The Impact of Post-translational Modifications on Carbon Metabolism
Turning the Knobs: The Impact of Post-translational Modifications on Carbon Metabolism. Cleverson C. Matiolli, et al. Front Plant Sci. 2021;12:781508. PMC8787203, F3

Cellular redox status and phosphorylation control critical steps of starch metabolism. PTMs serve for tight, transient control of enzymes involved in starch metabolism to meet the energy demands associated with daily growth and stress responses. NTRC uses the NADPH to reduce and activate AGPase. Trx can also reduce AGPase in vitro, but the in vivo evidence is still lacking. Here, we hypothesize that Trx could also regulate the redox state of other enzymes associated with starch metabolism. AGPase might also integrate systemic and tissue-specific signals conveying the carbon status, putatively through the sucrose-T6P nexus and SnRK1 regulatory axis. AGPase synthesizes the substrate of starch polymerization, ADP-Glucose (ADP-Glc), which enters the starch synthesis pathway performed by a set of enzymes that elongates and control the branching of starch polymer (e.g., SS, SBEs, and DBEs). The phosphorylation of these enzymes seems to generally enhance their activity, possibly through the formation of metabolic enzyme complexes. The binding of 14-3-3 proteins to SBEs and DBEs might also promote enzyme complex formation to increase starch polymerization efficiency. Redox regulation is also necessary for starch degradation as the reduced GWD phosphorylates starch to open its structure and increase starch availability to amylases. Beta-amylases (BAMs) catalyze starch breakdown into maltose, and this crucial step might integrate hormonal (ABA) and nutrient signals through SnRK2-AREB/ABF pathway and TOR. While SnRK2 enhances BAM1 expression, TOR-dependent BAM1 phosphorylation might enhance its activity. The physiological relevance of several PTMs of proteins involved in starch degradation, such as alpha-amylase AMY3, maltose export from chloroplast (MEX1), and conversion to glucose (DPE2), is yet to be clarified. Nonetheless, protein disulfide reduction and phosphorylation seem to be essential PTMs regulating starch synthesis/degradation dynamics. Upon C-starvation, SnRK1 promotes autophagy processes through ATG1 phosphorylation, activating the ATG1 kinase complex (ATG1, AGT13, ATG101, and ATG11). SnRK1 also phosphorylates RAPTOR1B and disrupts the TOR kinase complex that inhibits the ATG1 complex. The SnRK1-TOR axis regulates starch degradation and autophagy to promote energy and nutritional homeostasis at the cellular and systemic levels. Phosphorylation (P), ubiquitination (Ub), acetylation (Ac), sulfhydryl groups (S-H), disulfide bridge (S-S), nitrosylation (S-NO). Connectors ending with arrows = activation; connectors ending with bars = repression. Solid connectors = demonstrated pathways; dashed connectors = hypothetic pathways. Green upward arrows = induction; red downward arrows = repression. Starch is represented by many linked glucose moieties, while fewer linked glucose moieties represent starch degradation products.

Text mining of the figure suggests these Homo sapiens genes: PGM1, ATG13, ATG101
